EC 2.7.8.36: undecaprenyl phosphate N,N'-diacetylbacillosamine 1-phosphate transferase (BRENDA)
MetaCyc pathways: protein N-glycosylation (bacterial); protein O-glycosylation (Neisseria)

Hartley, M.D.; Morrison, M.J.; Aas, F.E.; B?rud, B.; Koomey, M.; Imperiali, B. Biochemical characterization of the O-linked glycosylation pathway in Neisseria gonorrhoeae responsible for biosynthesis of protein glycans containing N,N-diacetylbacillosamine (2011), Biochemistry, 50, 4936-4948.
Organisms: Neisseria gonorrhoeae, Neisseria gonorrhoeae MS11
Substrates and products: UDP-N,N'-diacetylbacillosamine + undecaprenyl phosphate -> UMP + N,N'-diacetylbacillosaminyl-diphospho-undecaprenol [Neisseria gonorrhoeae, Neisseria gonorrhoeae MS11]
Cloning: His-tagged protein expressed in Escherichia coli BL21(DE3) [Neisseria gonorrhoeae]
Purification: preparation of cell envelope fraction, immobilized metal ion affinity chromatography (Ni2+) [Neisseria gonorrhoeae]
Names used: acetyltransferase/phosphoglycosyl transferase [Neisseria gonorrhoeae]; PglB-PGTB [Neisseria gonorrhoeae]; PglB-PGTD (phosphoglycosyltransferase domain of PglB, PglB is a bifunctional enzyme, which catalyzes the amino acetylation of UDP-2-acetamido-4-amino-2,4,6-trideoxy-alpha-D-glucose to form 2,4-diacetamido-2,4,6-trideoxy-alpha-D-glucose and the transfer of phospho-2,4-diacetamido-2,4,6-trideoxy-alpha-D-glucose to undecaprenyl phosphate) [Neisseria gonorrhoeae]

Glover, K.; Weerapana, E.; Chen, M.; Imperiali, B. Direct biochemical evidence for the utilization of UDP-bacillosamine by PglC, an essential glycosyl-1-phosphate transferase in the Campylobacter jejuni N-linked glycosylation pathway (2006), Biochemistry, 45, 5343-5350.
Organisms: Campylobacter jejuni, Campylobacter jejuni ATCC 700819D
Substrates and products: UDP-6-hydroxybacillosamine + undecaprenyl phosphate -> 6-hydroxybacillosaminyl-diphosphoundecaprenol + UMP [Campylobacter jejuni, Campylobacter jejuni ATCC 700819D]; UDP-bacillosamine + undecaprenyl phosphate -> bacillosaminyl-diphosphoundecaprenol + UMP (UDP-N-acetylgalactosamine or UDP-N-acetylglucosamine not accepted as substrates) [Campylobacter jejuni, Campylobacter jejuni ATCC 700819D]
Metals and ions: Mg2+ [Campylobacter jejuni]
Inhibitors (-): not inhibited by tunicamycin [Campylobacter jejuni]
KM: 0.0043 mM for UDP-6-hydroxybacillosamine (pH 8.0, 20°C (room temperature)) [Campylobacter jejuni]; 0.0062 mM for UDP-bacillosamine (pH 8.0, 20°C (room temperature)) [Campylobacter jejuni]
Localisation: membrane [Campylobacter jejuni]
Cloning: His-tagged protein expressed in Escherichia coli BL21-CodonPlus (DE3)RIL [Campylobacter jejuni]
Purification: preparation of membrane fraction, immobilized metal ion affinity chromatography (Ni2+) [Campylobacter jejuni]
Names used: bacillosamine 1-phosphoryl transferase [Campylobacter jejuni]; glycosyl-1-transferase [Campylobacter jejuni]; PglC [Campylobacter jejuni]

Anonsen, J.H.; Vik, A.; Borud, B.; Viburiene, R.; Aas, F.E.; Kidd, S.W.; Aspholm, M.; Koomey, M. Characterization of a unique tetrasaccharide and distinct glycoproteome in the O-linked protein glycosylation system of Neisseria elongata subsp. glycolytica (2016), J. Bacteriol., 198, 256-267.
Organisms: Neisseria elongata subsp. glycolytica, Neisseria elongata subsp. glycolytica ATCC 29315, Neisseria gonorrhoeae, Neisseria gonorrhoeae FA 1090
Natural substrates and products: UDP-N,N'-diacetylbacillosamine + tritrans,heptacis-undecaprenyl phosphate -> UMP + N,N'-diacetyl-alpha-D-bacillosaminyl-diphospho-tritrans,heptacis-undecaprenol [Neisseria gonorrhoeae, Neisseria elongata subsp. glycolytica, Neisseria gonorrhoeae FA 1090, Neisseria elongata subsp. glycolytica ATCC 29315]
Function: metabolism (the enzyme is part of the broad-spectrum O-linked glycosylation pathway expressed by neisserial species, overview. PglB, -C, and -D are required for the synthesis of UDP-N'-diacetylbacillosamine (UDP-diNAcBac) and transfer of the phospho-diNAcBac to undecaprenyl phosphate. This glycoform can be further modified by the glycosyltransferases PglA and PglH/PglH2. The PglE glycosyltransferase can modify only the disaccharide glycoform generated by PglA) [Neisseria gonorrhoeae, Neisseria elongata subsp. glycolytica]; physiological function (the PglD and PglC proteins carry out NAD+-dependent dehydratase and aminotransferase reactions, respectively, to convert UDP-GlcNAc to UDP-2-acetamido-4-amino-2,4,6-trideoxy-alpha--D-glucose. PglB then acts as a bifunctional enzyme, which catalyzes the amino acetylation of UDP-2-acetamido-4-amino-2,4,6-trideoxy-alpha-D-glucose to form UDP-di-N-acetylbacillosamine (diNAcBac) and the transfer of the phospho-sugar to undecaprenyl phosphate) [Neisseria gonorrhoeae]; physiological function (the PglD and PglC proteins carry out NAD+-dependent dehydratase and aminotransferase reactions, respectively, to convert UDP-GlcNAc to UDP-2-acetamido-4-amino-2,4,6-trideoxy-alpha-D-glucose. PglB then acts as a bifunctional enzyme, which catalyzes the amino acetylation of UDP-2-acetamido-4-amino-2,4,6-trideoxy-alpha-D-glucose to form UDP-di-N-acetylbacillosamine (diNAcBac) and the transfer of the phospho-sugar to undecaprenyl phosphate) [Neisseria elongata subsp. glycolytica]
Cloning: gene pglB, DNA and amino acid sequence determination, genetic organization, comparative pgl gene content and synteny between Neisseria elongata subsp. glycolytica strain ATCC 29315 and Neisseria gonorrhoeae strain FA1090. The core pgl locus of Neisseria elongata subsp. glycolytica encompasses pglG, pglH, pglC, and a split (two-ORF) version of pglB, whereas pglF and pglD are localized elsewhere in the genome. The pglO gene is also localized outside the core locus in Neisseria elongata subsp. glycolytica, while the pglA, pglE, and pglI genes are not found in Neisseria elongata subsp. glycolytica [Neisseria elongata subsp. glycolytica]; gene pglB, DNA and amino acid sequence determination, genetic organization, comparative pgl gene content and synteny between Neisseria elongata subsp. glycolytica strain ATCC 29315 and Neisseria gonorrhoeae strain FA1090. The pglO gene is localized outside the core locus in Neisseria gonorrhoeae [Neisseria gonorrhoeae]
Names used: pclB [Neisseria gonorrhoeae, Neisseria elongata subsp. glycolytica]

Entova, S.; Guan, Z.; Imperiali, B. Investigation of the conserved reentrant membrane helix in the monotopic phosphoglycosyl transferase superfamily supports key molecular interactions with polyprenol phosphate substrates (2019), Arch. Biochem. Biophys., 675, 108111 .
Organisms: Campylobacter jejuni subsp. jejuni, Campylobacter jejuni subsp. jejuni ATCC 700819
Protein: pglC (Q0P9D0) (serotype O:2) [Campylobacter jejuni subsp. jejuni, Campylobacter jejuni subsp. jejuni ATCC 700819]
Function: physiological function (a conserved proline residue in the reentrant membrane-helix drives polyprenol phosphate recognition and specificity. Polyprenol phosphates at physiologically relevant levels increase the disorder of the local lipid bilayer, this effect is confined to polyprenol phosphates with specific isoprene geometries) [Campylobacter jejuni subsp. jejuni]
Variants: P24A (the enrichment of undecaprenyl phosphate in the native membrane environment of PglC is largely abrogated by the mutation. Residue Pro24 plays a key role in polyprenyl phosphate binding and specificity) [Campylobacter jejuni subsp. jejuni]
Thermal stability: wild-type SUMO-PglC shows cooperative denaturation in the presence of 300 microM undecaprenyl phopshate, with a 22.3 degree increase in thermal stability. Mutant P24A SUMO-PglC shows apparent stabilization at higher temperatures in 300 microM undecaprenyl phospate, but no longer exhibits cooperative denaturation and remains partially soluble even at elevated temperatures [Campylobacter jejuni subsp. jejuni]
Cloning: expression in Escherichia coli [Campylobacter jejuni subsp. jejuni]
Names used: PglC [Campylobacter jejuni subsp. jejuni]